Cooperation between c-Myc and YAP/TAZ or HSF1 cofactor (a) Phosphorilation of YAP/TAZ by Hippo signaling pathway promotes cytoplasmic localization and ubiquitin-mediated degradation
Recent advances in searching c-Myc transcriptional cofactors during tumorigenesis. Matteo Caforio, et al. J Exp Clin Cancer Res. 2018;37:239. PMC6161371, Fig. 3

Cooperation between c-Myc and YAP/TAZ or HSF1 cofactor (a) Phosphorilation of YAP/TAZ by Hippo signaling pathway promotes cytoplasmic localization and ubiquitin-mediated degradation. Unphosphorilated YAP/TAZ translocate in the nucleus where they control tissue growth and cell viability (b) Nuclear localizazion of YAP/TAZ was observed in several tumors, where they cooperate with c-Myc in the induction of tumorigenic pathways (c) HSF1 when trimerized and phosphorilated translocates in the nucleus where it binds HSEs DNA sequences to control heat shock proteins (d) In hepatocellular tumors, HSF1 overexpression correlates with c-Myc-dependent control of genes involved in tumorigenic pathways

Text mining of the figure suggests these Homo sapiens genes: MST1, SAV1, LATS1, LATS2, HSF1
